# Opinercept (INN)
KEGG drug D11703

Properties
Type: Peptide
Sequence: LPAQVAFTPY APEPGSTCRL REYYDQTAQM CCSKCSPGQH AKVFCTKTSD TVCDSCEDST YTQLWNWVPE CLSCGSRCSS DQVETQACTR EQNRICTCRP GWYCALSKQE GCRLCAPLRK CRPGFGVARP GTETSDVVCK PCAPGTFSNT TSSTDICRPH QICNVVAIPG NASMDAVCTS TSPTRSMAPG AVHLPQPVST RSQHTQPTPE PSTAPSTSFL LPMGPSPPAE GSTGDEPKSC DKTHTCPPCP APELLGGPSV FLFPPKPKDT LMISRTPEVT CVVVDVSHED PEVKFNWYVD GVEVHNAKTK PREEQYNSTY RVVSVLTVLH QDWLNGKEYK CKVSNKALPA PIEKTISKAK GQPREPQVYT LPPSRDELTK NQVSLTCLVK GFYPSDIAVE WESNGQPENN YKTTPPVLDS DGSFFLYSKL TVDKSRWQQG NVFSCSVMHE ALHNHYTQKS LSLSPGK (Disulfide bridge: 18-31, 32-45, 35-53, 45-387, 56-71, 74-88, 78-96, 98-104, 112-121, 115-139, 142-157, 163-178, 240-240', 246-246', 249-249', 281-341)

Efficacy
Anti-inflammatory, Antirheumatic, TNF-alpha inhibitor

Targets
TNF (TNFA, TNFSF2)

Pathways of the targets
MAPK signaling pathway (hsa04010)
Cytokine-cytokine receptor interaction (hsa04060)
NF-kappa B signaling pathway (hsa04064)
TGF-beta signaling pathway (hsa04350)
TNF signaling pathway (hsa04668)

Classification
Anatomical Therapeutic Chemical (ATC) classification > L ANTINEOPLASTIC AND IMMUNOMODULATING AGENTS > L04 IMMUNOSUPPRESSANTS > L04A IMMUNOSUPPRESSANTS > L04AB Tumor necrosis factor alpha (TNF-alpha) inhibitors > L04AB07 Opinercept
Target-based classification of drugs > Cytokines and receptors > Cytokines > Tumor necrosis factors > TNF (TNFA, TNFSF2)

Comment
ATC code: L04AB07

Cross-references
CAS: 2055118-96-0
PubChem: 405226569
